luteolin triglucuronide biosynthesis

3 reactions in ModelSEED biochemistry, ordered through shared intermediates.

1. UDPglucuronate:luteolin 7-O-glucuronosyltransferase (rxn02563): UDPglucuronate + Luteolin <=> UDP + Luteolin 7-O-glucuronide. EC 2.4.1.189
2. UDP-glucuronate:luteolin-7-O-beta-D-glucuronide 2''-O-glucuronosyltransferase (rxn04642): UDPglucuronate + Luteolin 7-O-glucuronide <=> UDP + H+ + Luteolin 7-O-beta-D-diglucuronide. EC 2.4.1.190
3. UDP-glucuronate:luteolin-7-O-beta-D-diglucuronide 4'-O-glucuronosyltransferase (rxn04643): UDPglucuronate + Luteolin 7-O-beta-D-diglucuronide => UDP + H+ + Luteolin 7-O-[beta-D-glucuronosyl-(1->2)-beta-D-glucuronide]-4'-O-beta-D- glucuronide. EC 2.4.1.191; dG'0 -17.4 +/- 0.5 kcal/mol (eQuilibrator)

Classes: Flavone Biosynthesis; Flavonoid Biosynthesis; Phenylpropanoid Derivative Biosynthesis; Secondary Metabolite Biosynthesis